Enzyme class EC 3.13.1.-: Hydrolases > Acting on carbon-sulfur bonds > Acting on carbon-sulfur bonds

Members:

- EC 3.13.1.1: UDP-sulfoquinovose synthase. sulfite + UDP-alpha-D-glucose + H(+) = UDP-alpha-D-6-sulfoquinovose + H2O
- EC 3.13.1.2: Deleted entry
- EC 3.13.1.3: 2'-hydroxybiphenyl-2-sulfinate desulfinase. 2'-hydroxybiphenyl-2-sulfinate + H2O = biphenyl-2-ol + sulfite + H(+)
- EC 3.13.1.4: 3-sulfinopropanoyl-CoA desulfinase. 3-sulfinopropanoyl-CoA + H2O = propanoyl-CoA + sulfite + H(+)
- EC 3.13.1.5: carbon disulfide hydrolase. carbon disulfide + 2 H2O = 2 hydrogen sulfide + CO2 + 2 H(+)
- EC 3.13.1.6: [CysO sulfur-carrier protein]-S-L-cysteine hydrolase. [CysO sulfur-carrier protein]-Gly-NH-CH2-C(O)-S-L-Cys + H2O = [CysO sulfur-carrier protein]-C-terminal Gly-Gly + L-cysteine + H(+)
- EC 3.13.1.7: carbonyl sulfide hydrolase. carbonyl sulfide + H2O = hydrogen sulfide + CO2 + H(+)
- EC 3.13.1.8: Transferred entry: 3.13.2.3 ((R)-S-adenosyl-L-methionine hydrolase (adenosine-forming))
- EC 3.13.1.9: S-inosyl-L-homocysteine hydrolase. S-inosyl-L-homocysteine + H2O = L-homocysteine + inosine
